An enzyme class
Reactions measured:
- H2O + O-(alpha-L-Idopyranosyluronic acid 2-sulfate)-(1->4)-2,5-anhydro-D-mannitol 6-sulfate <-> Sulfate + O-(alpha-L-Idopyranosyluronic acid)-(1->4)-2,5-anhydro-D-mannitol 6-sulfate

EC 3.1.6.13, iduronate-2-sulfatase (SABIO-RK enzyme)
Other names: L-iduronate-2-sulfate 2-sulfohydrolase; chondroitinsulfatase; idurono-2-sulfatase; iduronide-2-sulfate sulfatase; L-iduronosulfatase; L-idurono sulfate sulfatase; iduronate sulfatase; sulfo-L-iduronate sulfatase; L-iduronate 2-sulfate sulfatase; sulfoiduronate sulfohydrolase; 2-sulfo-L-iduronate 2-sulfatase; iduronate-2-sulfate sulfatase; iduronate sulfate sulfatase
Class: Hydrolases > Acting on ester bonds > Sulfuric ester hydrolases